Organism: Yersinia enterocolitica serotype O:8 / biotype 1B (strain NCTC 13174 / 8081)

Sub-pathway: 2-dehydro-3-deoxy-D-gluconate from pectin
Step 4 of 5: 4-deoxy-L-threo-5-hexosulose-uronate ketol-isomerase, gene kduI (YE1888), UniProt A1JMF5, EC 5.3.1.17
  5-dehydro-4-deoxy-D-glucuronate = 3-deoxy-D-glycero-2,5-hexodiulosonate [RHEA:23896]
  Cofactors: Zn(2+)
  Evidence for the pathway: by sequence model

Pathway: pectin degradation (glycan metabolism) in Yersinia enterocolitica serotype O:8 / biotype 1B (strain NCTC 13174 / 8081).
